COX4 (SGD:S000003155)
GO-CAM causal activity model. Organism: Saccharomyces cerevisiae S288C.

Annotated activities:
- COX4 acts in maintenance of translational fidelity [PMID 28100667]
- COX4 acts in mitochondrial electron transport, cytochrome c to oxygen [PMID 1331058]
- COX4 has zinc ion binding [PMID 30358795]
Other statements:
- COX4 (contributes to cytochrome-c oxidase activity) [PMID 7851399]
- COX4 (located in mitochondrion) [PMID 16823961]
- COX4 (part of respiratory chain complex IV) [PMID 1331058]